cutin biosynthesis

Organism: Arabidopsis thaliana
Source: AraCyc PMN 17

Identifier: PWY-321
Pathway class: Epidermal Structures; Fatty Acid and Lipid Biosynthesis
References: PMID 18440267, 11493698, 17868380, 16404574, 25053648

Summary:
Supporting evidence for this pathway in Arabidopsis thaliana col: This pathway is on the list of Ubiquitous Plant Pathways (UPP) that was generated for the COMET project, which includes pathways that are thought to be present in all or most land plants. All UPP pathways are automatically imported into databases regardless of Pathologic predictions. Summary from MetaCyc: The plant cuticle is a lipophilic layer that covers all above-ground epidermal surfaces of vascular plants and functions as a barrier to control the movement of gas, water and solutes, as well as protect from plant pathogens. The cuticles is composed of two main ingredients - cutin and cuticular wax. Cutin is a polymer comprised of ω-hydroxy fatty acids and their derivatives, interlinked via ester bonds and forming a polyester polymer of indeterminate size. There are two major families of cutin monomers, comprising C16 and C18 compounds. The C16 family consists mainly of 16-hydroxypalmitate and 9,16-dihydroxypalmitate and 10,16-dihydroxypalmitate. The C18 family consists mainly of 18-hydroxyoleate, 9,10-epoxy-18-hydroxystearate, and 9,10,18-trihydroxystearate. Cutin biosynthesis consists of sequential reactions including the activation of acyl chains to acyl-CoAs by the long-chain acyl-CoA synthetase encoded by the AT1G49430 gene, hydroxylation and epoxidation catalyzed by several cytochrome P450 family members, and esterification to glycerol-3-phosphate by glycerol-3-phosphate acyltransferases (GPATs) [PMID 25053648] Among the enzymes characterized from this pathway, the Arabidopsis CYP86A8 and CYP94C1 are fatty acid ω-hydroxylases that display distinct substrate specificities. CYP86A8 hydroxylates palmitate and stearate, but not expoxy fatty acids [PMID 11493698], while CYP94C1 metabolize the latter more effectively [PMID 17868380]. A CYP P450 activity detected in soybean also had preference towards fatty acid epoxides. Note that even though α,ω-Dicarboxylic acids are signatures of suberin (see suberin monomers biosynthesis) and are generally found only in trace level in cutin, they count for more than 50% of cutin monomers in Arabidopsis.

Steps:
1. oleoyl-CoA + H2O => H+ + oleate + coenzyme A (EC 3.1.2.2; RXN-9666)
   no enzyme is linked to this step in the database
2. oleate + dioxygen + a reduced [NADPH-hemoprotein reductase] => 18-hydroxyoleate + an oxidized [NADPH-hemoprotein reductase] + H2O (EC 1.14.14.80; RXN-16400)
   enzyme: oleate ω-hydroxylase, encoded by CYP704B1 (AT1G69500); evidence: PMID 19700560. Note: The cDNA of CYP704B1 was expressed in yeast cells. The enzyme activity was demonstrated in an in vitro enzyme assay, where palmitate was transformed to 16-hydroxypalmitate. In addition to palmitate, CYP704B1 also acted on oleate, linoleate, α-linolenate and 9,10-epoxystearate. Laurate was a poor substrate. Phenolics such as cinnamate, p-coumarate, ferulate, sinapate and p-coumaroyl shikimate were not metabolized [PMID 19700560]. CYP704B1 had an anther-specific expression pattern and is highly coexpressed with CYP703A2, an in-chain fatty acid hydroxylase also involved in exine biosynthesis. CYP704B1 mutant plants have impaired pollen walls that lack a normal exine layer [PMID 19700560].
3. 18-hydroxyoleate + NADP+ => 18-oxo-oleate + NADPH + H+ (EC 1.1.1; RXN-16416)
   enzyme: HOTHEAD, encoded by AT1G72970; evidence: PMID 16404574. Note: Comparative metabolite profiling between wild type plants and the HOTHEAD mutants indicated a deficiency in oxidizing long chain ω-hydroxyfatty acids to ω-oxo fatty acids. The protein sequence of HOTHEAD shares similarity to long-chain fatty acid ω-alcohol dehydrogenase from Candida species.
   enzyme: enzyme, encoded by AT5G51950, AT1G14185, AT5G51930, AT1G12570, AT3G56060
4. 18-oxo-oleate + NADP+ + H2O => α,ω-9Z-octadecenedioate + NADPH + 2 H+ (EC 1.2.1; RXN-16417)
   no enzyme is linked to this step in the database
5. a hydroperoxy-fatty-acyl-[lipid] + oleate => 9,10-epoxystearate + a hydroxy-fatty-acyl-[lipid] (EC 1.11.2.3; RXN-9804)
   no enzyme is linked to this step in the database
   follows step 1
6. 9,10-epoxystearate + dioxygen + a reduced [NADPH-hemoprotein reductase] => 9,10-epoxy-18-hydroxystearate + H2O + an oxidized [NADPH-hemoprotein reductase] (EC 1.14.14.80; RXN-9805)
   enzyme: fatty acid ω-hydroxylase, encoded by CYP94C1 (AT2G27690); evidence: PMID 17868380. Note: The Arabidopsis enzyme was expressed in yeast. It had highest ω-hydroxylase activity with 9,10-epoxystearic acid, while also metabolized lauric acid (C12:0) and C18 unsaturated fatty acids. The enzyme activity with palmitic acid was low. When assayed with lauric acid, in addition to ω-hydroxylauric acid, a dicarboxylate derivative of lauric acid was detected after prolonged incubation. It indicates that CYP94C1 is capable of oxidizing fatty acids all the way to their dicarboxylate derivatives (so called ω-oxidation pathway).
7. a hydroperoxy-fatty-acyl-[lipid] + 18-hydroxyoleate => 9,10-epoxy-18-hydroxystearate + a hydroxy-fatty-acyl-[lipid] (EC 1.11.2.3; RXN-1064)
   no enzyme is linked to this step in the database
   follows step 2
8. 9,10-epoxy-18-hydroxystearate + H2O => 9,10,18-trihydroxystearate (EC 3.3.2; RXN-1065)
   no enzyme is linked to this step in the database
   follows step 6
9. 9,10-epoxystearate + H2O => (9R,10S)-dihydroxystearate (EC 3.3.2; RXN-9806)
   no enzyme is linked to this step in the database
   follows step 5
10. (9R,10S)-dihydroxystearate + dioxygen + a reduced [NADPH-hemoprotein reductase] => 9,10,18-trihydroxystearate + H2O + an oxidized [NADPH-hemoprotein reductase] (EC 1.14.14.80; RXN-9807)
   no enzyme is linked to this step in the database
11. palmitoyl-CoA + H2O => H+ + palmitate + coenzyme A (EC 3.1.2.2; PALMITOYL-COA-HYDROLASE-RXN)
   enzyme: palmitoyl-CoA hydrolase, encoded by AT5G47350, AT1G52191, AT2G29590, AT1G04290, AT3G16175, AT2G30720, AT4G17483, AT5G48370, AT3G09405, AT4G33540
12. palmitate + dioxygen + a reduced [NADPH-hemoprotein reductase] => 16-hydroxypalmitate + an oxidized [NADPH-hemoprotein reductase] + H2O (EC 1.14.14.80; RXN-16398)
   enzyme: palmitate ω-hydroxylase, encoded by CYP704B1 (AT1G69500); evidence: PMID 19700560. Note: The cDNA of CYP704B1 was expressed in yeast cells. The enzyme activity was demonstrated in an in vitro enzyme assay, where palmitate was transformed to 16-hydroxypalmitate. In addition to palmitate, CYP704B1 also acted on oleate, linoleate, α-linolenate and 9,10-epoxystearate. Laurate was a poor substrate. Phenolics such as cinnamate, p-coumarate, ferulate, sinapate and p-coumaroyl shikimate were not metabolized [PMID 19700560]. CYP704B1 had an anther-specific expression pattern and is highly coexpressed with CYP703A2, an in-chain fatty acid hydroxylase also involved in exine biosynthesis. CYP704B1 mutant plants have impaired pollen walls that lack a normal exine layer [PMID 19700560].
13. 16-hydroxypalmitate + NADP+ => H+ + 16-oxo-palmitate + NADPH (EC 1.1.1; RXN-9802)
   enzyme: ω-hydroxy fatty acid ω-alcohol dehydrogenase, encoded by AT1G72970; evidence: PMID 16404574. Note: Comparative metabolite profiling between wild type plants and the HOTHEAD mutants indicated a deficiency in oxidizing long chain ω-hydroxyfatty acids to ω-oxo fatty acids. The protein sequence of HOTHEAD shares similarity to long-chain fatty acid ω-alcohol dehydrogenase from Candida species.
   enzyme: enzyme, encoded by AT5G51950, AT1G14185, AT5G51930, AT1G12570, AT3G56060
14. 16-oxo-palmitate + NADP+ + H2O => 2 H+ + hexadecanedioate + NADPH (EC 1.2.1; RXN-9803)
   no enzyme is linked to this step in the database
15. 16-hydroxypalmitate + coenzyme A + ATP => 16-hydroxypalmitoyl-CoA + pyrophosphate + AMP (EC 6.2.1.3; RXN-16389)
   no enzyme is linked to this step in the database
   follows step 12
16. 16-hydroxypalmitoyl-CoA + NADPH + dioxygen + H+ => 10,16-dihydroxypalmitoyl-CoA + NADP+ + H2O (EC 1.14.13; RXN-1062)
   enzyme: 16-hydroxypalmitate in-chain fatty acid hydroxylase, encoded by CYP77A6 (AT3G10570); evidence: PMID 19959665. Note: CYP77A6 is an in-chain fatty acid hydroxylase involved in cutin biosynthesis. No cuticle could be observed in flower petals of the CYP77A6 mutant plants. The mutants had a complete reduction of 10,16-dihydroxypalmitate, concomitant with an increase of 16- hydroxypalmitate [PMID 19959665]. Microsome fractions of yeast cells expressing CYP77A6 was shown to metabolize 16-hydroxypalmitate to form dihydroxypalmitates [PMID 19959665].

Genes (44): CYP704B1, HTH, AT5G51950, AT1G14185, AT5G51930, AT1G12570, AT3G56060, CYP94C1, AT5G47350, AT1G52191, AT2G29590, AT1G04290, AT3G16175, AT2G30720, AT4G17483, AT5G48370, AT3G09405, AT4G33540, CYP77A6, CYP89A6, CYP89A5, CYP89A3, AT2G12190, AT4G00520, AT1G01710, AT3G61200, AT4G10030, AT3G52570, AAE1, AAE11, AAE7, AT3G06460, AT2G47245, AAE13, ACOS5, LACS7, LACS4, AT4G11030, LACS1, LACS8, LACS3, LACS2, LACS9, LACS6
